Pathway figure: Patient-specific Immune States before Surgery are Strong Correlates of Surgical Recovery
Paper: Patient-specific Immune States before Surgery are Strong Correlates of Surgical Recovery. Gabriela K. Fragiadakis, et al. Anesthesiology. ;123(6):1241-1255. PMC4681408, Figure 6
Automatic matches of the figure's words to Homo sapiens gene names (unchecked): HMGB1, CD14, RPS6, MAPKAPK2, RELA, TLR4

Caption: In response to tissue damage, damage-associated molecular patterns (DAMPs) molecules including alarmins such as HMGB1 (high-mobility group protein B1) and HSPs (heat shock proteins) bind to and activate the TLR4 receptor (toll-like receptor 4) on the surface of innate immune cells. The TLR4 signaling pathway is also induced by binding of LPS (lipopolysaccharide) to the TLR4 receptor and to co-receptors CD14 (cluster of differentiation 14) and MD2 (myeloid differentiation factor 2). The TLR4 receptor engages a complex signaling cascade (only partially represented) leading to the activation of the p38 (phosphorylated P38 mitogen-activated protein kinase) and ERK/MAP (extracellular regulated kinase and mitogen activated protein kinase) and the NFκB (phosphorylated nuclear factor kappa-light-chain-enhancer of activated B cells) signaling pathways. Signaling proteins that changed significantly in response to surgery are indicated by blue circles. A subset of signaling proteins modulated after surgery (MAPKAPK2, mitogen-activated protein kinase-activated protein kinase 2; rpS6, ribosomal protein S6; CREB, cAMP response element-binding protein) overlapped with pre-surgical signaling responses that correlated with surgical recovery parameters and are indicated by red circles. Other abbreviations: MEKKs, mitogen activated protein kinase kinase kinase; IKK, IκB kinase; IκB, inhibitor of NFκB.
